Signed pathway graph from Reactome. Organism: Homo sapiens.

- ATP activates or gives rise to (+) sterols; ADP; phosphate
- sterols activates or gives rise to (+) sterols; ADP; phosphate
- NPC1L1 activates or gives rise to (+) Cholesterol
- ABCG5:ABCG8 heterodimer activates or gives rise to (+) phosphate
- NPC1L1:ezetimibe complex is a complex of NPC1L1, ezetimibe
- phytosterols activates or gives rise to (+) phytosterols

Genes (3): ABCG5, ABCG8, NPC1L1

Pathway: Trafficking of dietary sterols